Pathway figure: Main metabolic pathways implicated in energy production in astrocytes with a prominent role for glycolysis
Paper: Unraveling the complex metabolic nature of astrocytes. Anne-Karine Bouzier-Sore, et al. Front Cell Neurosci. 2013;7:179. PMC3795301, FIGURE 3

Caption: Main metabolic pathways implicated in energy production in astrocytes with a prominent role for glycolysis. In order to regenerate cytosolic NAD+ levels and maintain glycolytic rate, astrocytes have two options: transfer cytosolic NADH in mitochondria through specific mitochondrial NADH shuttles or convert pyruvate into lactate in the cytosol. AcCoA, acetylCoenzyme A; HK, hexokinase; LDH, lactate dehydrogenase; PDH, pyruvate dehydrogenase; PFK1, phosphofructokinase 1; PFKFB3, 6-phosphofructo-2-kinase/fructose-2,6-biphosphatase 3; PPP, pentose phosphate pathway; RC, respiratory chain; TCA, tricarboxylic acid cycle.
